# Rfx4 (regulatory factor X, 4 (influences HLA class II expression))

Organism: Mus musculus
Source: TRRUST v2
Content: regulatory links found by sentence-based text mining and checked by hand

Activated targets (1):
- Msi1 (musashi RNA-binding protein 1): PMID 25058468
